RHEA:22572: methylglutamate dehydrogenase

Enzyme classification: EC 1.5.99.5, methylglutamate dehydrogenase
Equation: N-methyl-L-glutamate + A + H2O = formaldehyde + L-glutamate + AH2
Left side:
- N-methyl-L-glutamate [N-methyl-L-glutamate(1−)]: CHEBI:29083; formula C6H10NO4, charge -1; SMILES C[NH2+][C@@H](CCC(=O)[O-])C(=O)[O-]
- A [hydrogen acceptor]: CHEBI:13193; formula R, charge 0; SMILES *
- H2O [water]: CHEBI:15377; formula H2O, charge 0; SMILES O
Right side:
- formaldehyde: CHEBI:16842; formula CH2O, charge 0; SMILES C=O
- L-glutamate [L-glutamate(1−)]: CHEBI:29985; formula C5H8NO4, charge -1; SMILES [NH3+][C@@H](CCC(=O)[O-])C(=O)[O-]
- AH2 [hydrogen donor]: CHEBI:17499; formula H2R, charge 0; SMILES [H]*[H]
Reaction SMILES (left to right): C[NH2+][C@@H](CCC(=O)[O-])C(=O)[O-].*.[H]O[H]>>[H]C([H])=O.[NH3+][C@@H](CCC(=O)[O-])C(=O)[O-].[H]*[H]
Status: approved, chemically balanced.
Gene Ontology function: GO:0050099 methylglutamate dehydrogenase activity
Cross-references: MetaCyc METHYLGUTAMATE-DEHYDROGENASE-RXN; KEGG R00609

Literature: PMID:5028076
